Hopanoid biosynthesis in Sinorhizobium fredii (strain NBRC 101917 / NGR234)

Class: Secondary metabolite biosynthesis

Member: Hydroxysqualene synthase, gene NGR_a00430, UniProt P55351, EC 4.2.3.156
  presqualene diphosphate + H2O = hydroxysqualene + diphosphate [RHEA:47984]
  Evidence for the pathway: by similarity
Member: Presqualene diphosphate synthase, gene NGR_a00440, UniProt P55350, EC 2.5.1.103
  2 (2E,6E)-farnesyl diphosphate = presqualene diphosphate + diphosphate [RHEA:22672]
  Function: Involved in the biosynthesis of the hopanoid precursor squalene (SQ) from farnesyl diphosphate (FPP). Catalyzes the first step, the formation of presqualene diphosphate (PSPP) from two molecules of FPP.
  Evidence for the pathway: by similarity
Member: Hydroxysqualene dehydroxylase, gene NGR_a00450, UniProt P55349, EC 1.17.8.1
  squalene + FAD + H2O + H(+) = hydroxysqualene + FADH2 [RHEA:49088]
  Evidence for the pathway: by similarity
Member: Probable squalene--hopene cyclase, gene shc (NGR_a00460), UniProt P55348, EC 4.2.1.129, 5.4.99.17
  squalene = hop-22(29)-ene [RHEA:17637]
  squalene + H2O = hopan-22-ol [RHEA:16561]
